RMI2: pathway-derived functional interactions
Reactome functional interaction network. Organism: Homo sapiens.

RMI2 acts on [catalysis, same complex, shared input] ATM, BARD1, BRCA1, BRCA2, BRIP1, DNA2, KAT5, MRE11, NBN, PALB2, RAD50, RAD51, RAD51AP1, RAD51B, RAD51C, RAD51D, RBBP8, SEM1, XRCC2, XRCC3.
RMI2 acts on [catalysis, shared input] EXO1, WRN.
RMI2 acts on [catalysis] TP53.
RMI2 acts on and is acted on by [catalysis, same complex, shared input] BLM, RMI1, TOP3A.
RMI2 is acted on by [catalysis, same complex, shared input] SPIDR.
RMI2 is acted on by [catalysis] EME1, ERCC1, ERCC4, GEN1, MUS81, RTEL1, SLX1A, SLX4.
RMI2 is acted on by [expression control] RAD21.
RMI2 is functionally linked, without direction, to [same complex, same reaction, shared input] FIGNL1, FIRRM.
RMI2 is functionally linked, without direction, to [same complex, shared input] ATR, ATRIP, CHEK1, CLSPN, HUS1, RAD1, RAD17, RAD52, RAD9A, RAD9B, RFC2, RFC3, RFC4, RFC5, RHNO1, RPA1, RPA2, RPA3, TIMELESS, TIPIN, TOPBP1.